MNXR147776: alpha,alpha-trehalose:orthophosphate beta-D-glucosyltransferase

Reaction: beta-D-glucose 1-phosphate + D-glucose = alpha,alpha-trehalose + phosphate
Mass and charge balanced.
Compounds:
- beta-D-glucose 1-phosphate (MNXM1106066; chebi:57684), C6H11O9P, charge -2, SMILES O=P([O-])([O-])O[C@@H]1O[C@H](CO)[C@@H](O)[C@H](O)[C@H]1O
- D-glucose (MNXM1364061; chebi:4167), C6H12O6, charge 0, SMILES OC[C@H]1OC(O)[C@H](O)[C@@H](O)[C@@H]1O
- alpha,alpha-trehalose (MNXM1364185; chebi:16551), C12H22O11, charge 0, SMILES OC[C@H]1O[C@H](O[C@H]2O[C@H](CO)[C@@H](O)[C@H](O)[C@H]2O)[C@H](O)[C@@H](O)[C@@H]1O
- phosphate (MNXM9; chebi:43474), HO4P, charge -2, SMILES [H]OP(=O)([O-])[O-]
EC numbers: 2.4.1.64 (alpha,alpha-trehalose phosphorylase)

The same reaction in each source database:
- KEGG R02727 (alpha,alpha-trehalose:orthophosphate beta-D-glucosyltransferase): alpha,alpha-Trehalose + Orthophosphate <=> D-Glucose + beta-D-Glucose 1-phosphate
- KEGG R06053 (a,a-trehalose:phosphate beta-D-glucosyltransferase): Trehalose + Orthophosphate <=> D-Glucose + beta-D-Glucose 1-phosphate
- MetaCyc ALPHAALPHA-TREHALOSE-PHOSPHORYLASE-RXN: phosphate + alpha,alpha-trehalose <=> beta-D-glucopyranose 1-phosphate + D-glucopyranose
- Rhea 23512: alpha,alpha-trehalose + phosphate = beta-D-glucose 1-phosphate + D-glucose
- ModelSEED rxn01966 (alpha,alpha-Trehalose:orthophosphate beta-D-glucosyltransferase; R02727; a,a-trehalose:phosphate beta-D-glucosyltransferase): Phosphate + TRHL = D-Glucose + beta-D-Glucose 1-phosphate
- VMH TREGLUDR2: hydrogenphosphate + Trehalose => D-glucose + beta D-Glucose 1-phosphate
